Caption: Major elements of the Cdc42 signaling pathway, Symbology as in .
Paper: Next Generation Sequencing Analysis of Gene Regulation in the Rat Model of Retinopathy of Prematurity. Rachel M. Griffith, et al. Doc Ophthalmol. ;127(1):13-31. PMC3775648, Figure 5
Pathway figure: Major elements of the Cdc42 signaling pathway, Symbology as in
